Risk surveillance and mitigation: autoantibodies as triggers and inhibitors of severe reactions to SARS-CoV-2 infection
Risk surveillance and mitigation: autoantibodies as triggers and inhibitors of severe reactions to SARS-CoV-2 infection. Catherine Chen, et al. Mol Med. 2021;27:160. PMC8686808, F2

Incomplete NET degradation leads to hypercoagulation. (1) Incomplete NET degradation causes macrophage and dendritic cells (DCs) to present NET components to CD4 + T cells. (2) The T cells release IL-21 inducing differentiation of B cells into plasma cells to induce autoantibody production. (3) Anti-neutrophil cytoplasmic antibodies (ANCAs) can form circulating immune complex (CIC). (4) ANCAs and CIC activate neutrophils through FcɣR and complement receptor binding. Hyperactivation of neutrophils by autoantibodies produces Reactive Oxygen Species (ROS), cytokines storms, lytic enzymes, and NET. (5) NETosis releases decondensation of chromatin constructed from unwound neutrophil DNA and histones coated with neutrophil enzymes such as neutrophil elastase (NE), myeloperoxidase (MPO), and proteinase 3 (PR3). (6) Von Willebrand Factor (vWF) attracts platelets and histones activate them leading to the intrinsic pathway of coagulation. (7) NE cleaves anticoagulant which contributes to more coagulation. (8) CIC can trigger a fibrotic response from DCs and macrophages. (9) Macrophages carry inactive tissue factors which will be activated by pyroptosis, specifically by protein disulfide isomerase. Pyroptosis results in microvesicles that contain active tissue factors that lead to the extrinsic pathway of coagulation. (10) The vicious cycle of uncontrolled neutrophils activation and incomplete net degradation causes hypercoagulation through intrinsic and extrinsic pathways. Created with BioRender.com and adapted from Bautista-Becerril et al. () and Jayarangaiah et al. )

Candidate Homo sapiens genes, from OCR of the figure and alias matching: CIC, TF, CD4, APC, MPO, VWF
